Mechanisms of activity for sirtuins in Alzheimer's disease
Sirtuin deacetylases in neurodegenerative diseases of aging. Adrianna Z Herskovits, et al. Cell Res. 2013 Jun;23(6):746-758. PMC3674397, F2

Mechanisms of activity for sirtuins in Alzheimer's disease. In vitro and neuronal culture data show that SIRT1 can directly deacetylate tau protein at multiple residues,,. The mechanism proposed by these investigators is that removal of acetyl groups may expose lysine residues to ubiquitin ligases so that tau protein is marked for proteasomal degradation,. This process decreases accumulation of hyperphosphorylated PHF tau, cognitive defects and early mortality in the P301L tau mouse model,. Overexpression of SIRT1 has also been shown to decrease plaque burden and improve behavioral phenotypes by deacetylating retinoic acid receptor β, a transcriptional activator of ADAM10. ADAM10 is a component of the α-secretase, which processes APP along an anti-amyloidogenic pathway that decreases formation of toxic Aβ42 species. An independent study has also shown that SIRT1 expression may decrease levels of ROCK1, a serine/threonine Rho kinase previously shown to regulate Aβ metabolism, and this effect also promotes the non-amyloidogenic α-secretase pathway,. The SIRT1 agonist resveratrol was also found to enhance proteasome-mediated clearance of Aβ and reduce the plaque burden in the brains of transgenic mice overexpressing APP,. Experiments using mixed cortical culture models have also shown that SIRT1 acts to reduce Aβ-stimulated NF-κB signaling in microglia.

Automatic matches of the figure's words to Homo sapiens gene names (unchecked): APP, ROCK1, ADAM10, RARB
